ETV7: innate immunity interactions
Curated in InnateDB. Organism: Homo sapiens.

- ETV7 interacts with LYN (physical association). electrophoretic mobility shift assay, PMID 11108721; unspecified method, PMID 8756667